Fulvestrant (part 17 of 19)
Homo sapiens, Comparative Toxicogenomics Database, MeSH D000077267

- [bisphenol F co-treated with Fulvestrant] results in increased methylation of TMEM220-AS1 gene (PMID 31601247)
- [bisphenol S co-treated with Fulvestrant] results in increased methylation of TMEM220-AS1 gene (PMID 31601247)
- [bisphenol A co-treated with Fulvestrant] results in decreased methylation of TMEM232 gene (PMID 31601247)
- [bisphenol A co-treated with Fulvestrant] results in decreased methylation of TMEM240 gene (PMID 31601247)
- [bisphenol A co-treated with Fulvestrant] results in increased methylation of TMEM248 gene (PMID 31601247)
- [bisphenol A co-treated with Fulvestrant] results in decreased methylation of TMEM250 gene (PMID 31601247)
- [bisphenol A co-treated with Fulvestrant] results in decreased methylation of TMEM255A gene (PMID 31601247)
- [bisphenol A co-treated with Fulvestrant] results in increased methylation of TMEM263 gene (PMID 31601247)
- [bisphenol A co-treated with Fulvestrant] results in increased methylation of TMEM272 gene (PMID 31601247)
- [bisphenol A co-treated with Fulvestrant] results in increased methylation of TMEM30CP gene (PMID 31601247)
- [bisphenol A co-treated with Fulvestrant] results in decreased methylation of TMEM40 gene (PMID 31601247)
- [bisphenol A co-treated with Fulvestrant] results in increased methylation of TMEM41B gene (PMID 31601247)
- [bisphenol A co-treated with Fulvestrant] results in increased methylation of TMEM44 gene (PMID 31601247)
- [bisphenol S co-treated with Fulvestrant] results in increased methylation of TMEM44-AS1 gene (PMID 31601247)
- [bisphenol A co-treated with Fulvestrant] results in increased methylation of TMEM50B gene (PMID 31601247)
- [bisphenol A co-treated with Fulvestrant] results in decreased methylation of TMEM52 gene (PMID 31601247)
- [bisphenol A co-treated with Fulvestrant] results in decreased methylation of TMEM62 gene (PMID 31601247)
- [bisphenol A co-treated with Fulvestrant] results in increased methylation of TMEM63A gene (PMID 31601247)
- [bisphenol F co-treated with Fulvestrant] results in decreased methylation of TMEM71 gene (PMID 31601247)
- [bisphenol A co-treated with Fulvestrant] results in decreased methylation of TMEM74 gene (PMID 31601247)
- [bisphenol F co-treated with Fulvestrant] results in increased methylation of TMEM89 gene (PMID 31601247)
- [bisphenol A co-treated with Fulvestrant] results in decreased methylation of TMEM97 gene (PMID 31601247)
- [bisphenol F co-treated with Fulvestrant] results in increased methylation of TMOD1 gene (PMID 31601247)
- [bisphenol A co-treated with Fulvestrant] results in increased methylation of TMPRSS2 gene (PMID 31601247)
- [bisphenol A co-treated with Fulvestrant] results in increased methylation of TMPRSS5 gene (PMID 31601247)
- [bisphenol A co-treated with Fulvestrant] results in increased methylation of TMTC2 gene (PMID 31601247)
- [bisphenol A co-treated with Fulvestrant] results in decreased methylation of TMTC4 gene (PMID 31601247)
- Fulvestrant inhibits the reaction [[bisphenol A co-treated with Tetradecanoylphorbol Acetate] results in increased expression of TNF protein] (PMID 25128825)
- Fulvestrant inhibits the reaction [Estradiol results in increased expression of and results in increased secretion of TNF protein] (PMID 24039973)
- Fulvestrant inhibits the reaction [Estradiol results in increased expression of TNF] (PMID 20056579)
- Fulvestrant inhibits the reaction [Estriol inhibits the reaction [TNF protein results in increased expression of VCAM1 mRNA]] (PMID 12547825)
- Fulvestrant inhibits the reaction [Estrogens, Conjugated (USP) inhibits the reaction [Tetradecanoylphorbol Acetate results in increased expression of TNF mRNA]] (PMID 31217279)
- Fulvestrant inhibits the reaction [Genistein inhibits the reaction [TNF protein results in increased expression of VCAM1 mRNA]] (PMID 12547825)
- Fulvestrant inhibits the reaction [nonylphenol results in increased expression of and results in increased secretion of TNF protein] (PMID 24039973)
- Fulvestrant inhibits the reaction [nonylphenol results in increased expression of TNF] (PMID 20056579)
- Fulvestrant inhibits the reaction [Resveratrol inhibits the reaction [TNF protein results in increased expression of TNFRSF11B mRNA]] (PMID 24771768)
- [bisphenol A co-treated with Fulvestrant] results in increased methylation of TNFAIP8 gene (PMID 31601247)
- [bisphenol A co-treated with Fulvestrant] results in decreased methylation of TNFRSF10A-DT gene (PMID 31601247)
- [bisphenol A co-treated with Fulvestrant] results in increased methylation of TNFRSF11B gene (PMID 31601247)
- Fulvestrant inhibits the reaction [daidzein results in increased expression of TNFRSF11B mRNA] (PMID 27576059)
- Fulvestrant inhibits the reaction [daidzein results in increased expression of TNFRSF11B protein] (PMID 27576059)
- Fulvestrant inhibits the reaction [Estradiol results in decreased expression of TNFRSF11B mRNA] (PMID 31646340)
- [bisphenol S co-treated with Fulvestrant] results in increased methylation of TNFRSF13B gene (PMID 31601247)
- [bisphenol S co-treated with Fulvestrant] results in decreased methylation of TNFRSF18 gene (PMID 31601247)
- [bisphenol S co-treated with Fulvestrant] results in increased methylation of TNFRSF4 gene (PMID 31601247)
- [bisphenol A co-treated with Fulvestrant] results in increased methylation of TNFRSF9 gene (PMID 31601247)
- [bisphenol A co-treated with Fulvestrant] affects the methylation of TNFSF11 gene (PMID 31601247)
- Fulvestrant inhibits the reaction [daidzein results in decreased expression of TNFSF11 mRNA] (PMID 27576059)
- Fulvestrant inhibits the reaction [daidzein results in decreased expression of TNFSF11 protein] (PMID 27576059)
- [bisphenol A co-treated with Fulvestrant] results in decreased methylation of TNIK gene (PMID 31601247)
- [bisphenol A co-treated with Fulvestrant] results in increased methylation of TNNT1 gene (PMID 31601247)
- [bisphenol A co-treated with Fulvestrant] affects the methylation of TNR gene (PMID 31601247)
- [bisphenol A co-treated with Fulvestrant] results in increased methylation of TNRC18 gene (PMID 31601247)
- [bisphenol A co-treated with Fulvestrant] results in increased methylation of TNS3 gene (PMID 31601247)
- [bisphenol A co-treated with Fulvestrant] results in increased methylation of TNXB gene (PMID 31601247)
- [bisphenol F co-treated with Fulvestrant] results in increased methylation of TNXB gene (PMID 31601247)
- [bisphenol S co-treated with Fulvestrant] results in decreased methylation of TNXB gene (PMID 31601247)
- [bisphenol F co-treated with Fulvestrant] results in decreased methylation of TOB2P1 gene (PMID 31601247)
- [bisphenol A co-treated with Fulvestrant] results in increased methylation of TOLLIP gene (PMID 31601247)
- [bisphenol S co-treated with Fulvestrant] results in decreased methylation of TOMM20 gene (PMID 31601247)
- [bisphenol A co-treated with Fulvestrant] results in increased methylation of TOP1MT gene (PMID 31601247)
- [bisphenol A co-treated with Fulvestrant] results in increased methylation of TOR3A gene (PMID 31601247)
- [bisphenol A co-treated with Fulvestrant] results in increased methylation of TOX gene (PMID 31601247)
- [bisphenol A co-treated with Fulvestrant] results in decreased methylation of TOX2 gene (PMID 31601247)
- Fulvestrant inhibits the reaction [bisphenol A results in increased phosphorylation of TP53 protein] (PMID 29383186)
- Fulvestrant inhibits the reaction [Estradiol affects the localization of TP53 protein] (PMID 15870704)
- [bisphenol A co-treated with Fulvestrant] results in increased methylation of TP63 gene (PMID 31601247)
- [bisphenol F co-treated with Fulvestrant] results in increased methylation of TP63 gene (PMID 31601247)
- [bisphenol A co-treated with Fulvestrant] results in increased methylation of TP73 gene (PMID 31601247)
- [bisphenol A co-treated with Fulvestrant] affects the methylation of TPK1 gene (PMID 31601247)
- [bisphenol A co-treated with Fulvestrant] results in increased methylation of TPO gene (PMID 31601247)
- [bisphenol A co-treated with Fulvestrant] results in decreased methylation of TPP1 gene (PMID 31601247)
- [bisphenol A co-treated with Fulvestrant] results in decreased methylation of TPP2 gene (PMID 31601247)
- [bisphenol S co-treated with Fulvestrant] results in increased methylation of TRA2B gene (PMID 31601247)
- [bisphenol A co-treated with Fulvestrant] results in increased methylation of TRABD gene (PMID 31601247)
- [bisphenol A co-treated with Fulvestrant] affects the methylation of TRAF3IP1 gene (PMID 31601247)
- [bisphenol A co-treated with Fulvestrant] results in increased methylation of TRAM2 gene (PMID 31601247)
- [bisphenol A co-treated with Fulvestrant] results in increased methylation of TRAP1 gene (PMID 31601247)
- [bisphenol A co-treated with Fulvestrant] results in increased methylation of TRAPPC10 gene (PMID 31601247)
- [bisphenol A co-treated with Fulvestrant] results in increased methylation of TRAPPC12 gene (PMID 31601247)
- [bisphenol A co-treated with Fulvestrant] results in increased methylation of TRAPPC9 gene (PMID 31601247)
- [bisphenol A co-treated with Fulvestrant] results in increased methylation of TRAT1 gene (PMID 31601247)
- [bisphenol A co-treated with Fulvestrant] results in decreased methylation of TRIM10 gene (PMID 31601247)
- [bisphenol S co-treated with Fulvestrant] results in decreased methylation of TRIM10 gene (PMID 31601247)
- [bisphenol A co-treated with Fulvestrant] results in decreased methylation of TRIM16 gene (PMID 31601247)
- [bisphenol A co-treated with Fulvestrant] results in increased methylation of TRIM21 gene (PMID 31601247)
- [bisphenol A co-treated with Fulvestrant] results in decreased methylation of TRIM40 gene (PMID 31601247)
- [bisphenol A co-treated with Fulvestrant] results in increased methylation of TRIM63 gene (PMID 31601247)
- [bisphenol A co-treated with Fulvestrant] results in increased methylation of TRIM71 gene (PMID 31601247)
- [bisphenol A co-treated with Fulvestrant] results in decreased methylation of TRIML1 gene (PMID 31601247)
- [bisphenol A co-treated with Fulvestrant] results in increased methylation of TRIP12 gene (PMID 31601247)
- [bisphenol A co-treated with Fulvestrant] results in decreased methylation of TRPC4AP gene (PMID 31601247)
- [bisphenol A co-treated with Fulvestrant] results in increased methylation of TRPC6 gene (PMID 31601247)
- [bisphenol A co-treated with Fulvestrant] results in decreased methylation of TRPM1 gene (PMID 31601247)
- [bisphenol A co-treated with Fulvestrant] results in increased methylation of TRPM3 gene (PMID 31601247)
- [bisphenol A co-treated with Fulvestrant] results in increased methylation of TRPM6 gene (PMID 31601247)
- [bisphenol A co-treated with Fulvestrant] results in increased methylation of TRPV4 gene (PMID 31601247)
- [bisphenol A co-treated with Fulvestrant] results in increased methylation of TRPV6 gene (PMID 31601247)
- [bisphenol A co-treated with Fulvestrant] results in increased methylation of TSC22D1 gene (PMID 31601247)
- Fulvestrant inhibits the reaction [Estradiol inhibits the reaction [Dexamethasone results in increased expression of TSC22D3 mRNA]] (PMID 23183181)
- Fulvestrant inhibits the reaction [Estradiol inhibits the reaction [Dexamethasone results in increased expression of TSC22D3 protein]] (PMID 23183181)
- Fulvestrant inhibits the reaction [Genistein inhibits the reaction [Dexamethasone results in increased expression of TSC22D3 mRNA]] (PMID 25136773)
- Fulvestrant promotes the reaction [Dexamethasone results in increased expression of TSC22D3 mRNA] (PMID 23183181)
- [bisphenol A co-treated with Fulvestrant] results in increased methylation of TSEN2 gene (PMID 31601247)
- [bisphenol A co-treated with Fulvestrant] results in increased methylation of TSGA13 gene (PMID 31601247)
- [bisphenol A co-treated with Fulvestrant] results in increased methylation of TSHR gene (PMID 31601247)
- [bisphenol A co-treated with Fulvestrant] results in increased methylation of TSHZ1 gene (PMID 31601247)
- [bisphenol A co-treated with Fulvestrant] affects the methylation of TSNARE1 gene (PMID 31601247)
- [bisphenol F co-treated with Fulvestrant] results in increased methylation of TSNARE1 gene (PMID 31601247)
- [bisphenol F co-treated with Fulvestrant] results in increased methylation of TSNAX gene (PMID 31601247)
- [bisphenol A co-treated with Fulvestrant] results in increased methylation of TSPAN15 gene (PMID 31601247)
- [bisphenol S co-treated with Fulvestrant] results in decreased methylation of TSPAN18 gene (PMID 31601247)
- [bisphenol A co-treated with Fulvestrant] results in decreased methylation of TSPAN4 gene (PMID 31601247)
- [bisphenol A co-treated with Fulvestrant] results in increased methylation of TSPAN5 gene (PMID 31601247)
- [bisphenol A co-treated with Fulvestrant] results in increased methylation of TSPAN6 gene (PMID 31601247)
- [bisphenol A co-treated with Fulvestrant] results in increased methylation of TSPAN8 gene (PMID 31601247)
- [bisphenol A co-treated with Fulvestrant] results in increased methylation of TSSC2 gene (PMID 31601247)
- [bisphenol A co-treated with Fulvestrant] results in decreased methylation of TTBK1 gene (PMID 31601247)
- [bisphenol F co-treated with Fulvestrant] results in increased methylation of TTBK1 gene (PMID 31601247)
- [bisphenol A co-treated with Fulvestrant] results in increased methylation of TTC12 gene (PMID 31601247)
- [bisphenol A co-treated with Fulvestrant] results in increased methylation of TTC19 gene (PMID 31601247)
- [bisphenol A co-treated with Fulvestrant] results in decreased methylation of TTC28 gene (PMID 31601247)
- [bisphenol S co-treated with Fulvestrant] results in decreased methylation of TTC28 gene (PMID 31601247)
- [bisphenol A co-treated with Fulvestrant] results in decreased methylation of TTC7B gene (PMID 31601247)
- [bisphenol F co-treated with Fulvestrant] results in increased methylation of TTC7B gene (PMID 31601247)
- [bisphenol A co-treated with Fulvestrant] results in decreased methylation of TTI2 gene (PMID 31601247)
- [Fulvestrant co-treated with Sirolimus] results in decreased expression of TTK mRNA (PMID 19016759)
- [bisphenol A co-treated with Fulvestrant] results in decreased methylation of TTLL11 gene (PMID 31601247)
- [bisphenol A co-treated with Fulvestrant] results in decreased methylation of TTTY14 gene (PMID 31601247)
- [bisphenol A co-treated with Fulvestrant] results in increased methylation of TTYH1 gene (PMID 31601247)
- [bisphenol A co-treated with Fulvestrant] results in increased methylation of TUBB gene (PMID 31601247)
- Fulvestrant inhibits the reaction [Estradiol results in increased expression of TUBB3 mRNA] (PMID 19466750)
- [bisphenol A co-treated with Fulvestrant] results in increased methylation of TUT4 gene (PMID 31601247)
- [bisphenol A co-treated with Fulvestrant] results in increased methylation of TWF2 gene (PMID 31601247)
- [bisphenol F co-treated with Fulvestrant] results in increased methylation of TWIST2 gene (PMID 31601247)
- [bisphenol A co-treated with Fulvestrant] results in decreased methylation of TXK gene (PMID 31601247)
- [bisphenol A co-treated with Fulvestrant] results in decreased methylation of TYK2 gene (PMID 31601247)
- [bisphenol F co-treated with Fulvestrant] results in decreased methylation of TYR gene (PMID 31601247)
- [bisphenol A co-treated with Fulvestrant] results in increased methylation of TYRO3 gene (PMID 31601247)
- [bisphenol A co-treated with Fulvestrant] results in increased methylation of TYW1 gene (PMID 31601247)
- [bisphenol A co-treated with Fulvestrant] results in increased methylation of UBAP1L gene (PMID 31601247)
- [bisphenol S co-treated with Fulvestrant] results in increased methylation of UBE2E1 gene (PMID 31601247)
- [bisphenol F co-treated with Fulvestrant] results in increased methylation of UBE2E3 gene (PMID 31601247)
- [bisphenol A co-treated with Fulvestrant] results in decreased methylation of UBE2G2 gene (PMID 31601247)
- [bisphenol A co-treated with Fulvestrant] results in decreased methylation of UBE2MP1 gene (PMID 31601247)
- [bisphenol A co-treated with Fulvestrant] results in decreased methylation of UBE2QL1 gene (PMID 31601247)
- [bisphenol S co-treated with Fulvestrant] results in increased methylation of UBR3 gene (PMID 31601247)
- [bisphenol A co-treated with Fulvestrant] results in increased methylation of UBR4 gene (PMID 31601247)
- [bisphenol A co-treated with Fulvestrant] results in decreased methylation of UBXN11 gene (PMID 31601247)
- [bisphenol S co-treated with Fulvestrant] results in increased methylation of UCHL3 gene (PMID 31601247)
- [bisphenol A co-treated with Fulvestrant] results in increased methylation of UCK1 gene (PMID 31601247)
- Fulvestrant inhibits the reaction [Dihydrotestosterone results in increased expression of UGT2B15 mRNA] (PMID 16690804)
- Fulvestrant inhibits the reaction [Estradiol results in increased expression of UGT2B15 mRNA] (PMID 16690804)
- [bisphenol A co-treated with Fulvestrant] results in decreased methylation of UHRF2 gene (PMID 31601247)
- [bisphenol A co-treated with Fulvestrant] results in decreased methylation of ULK1 gene (PMID 31601247)
- [bisphenol A co-treated with Fulvestrant] affects the methylation of UMAD1 gene (PMID 31601247)
- [bisphenol A co-treated with Fulvestrant] results in increased methylation of UNC13C gene (PMID 31601247)
- [bisphenol S co-treated with Fulvestrant] results in decreased methylation of UNC5C gene (PMID 31601247)
- [bisphenol A co-treated with Fulvestrant] results in increased methylation of UNC5CL gene (PMID 31601247)
- [bisphenol A co-treated with Fulvestrant] results in increased methylation of UNC79 gene (PMID 31601247)
- [bisphenol S co-treated with Fulvestrant] results in decreased methylation of UNC80 gene (PMID 31601247)
- [bisphenol A co-treated with Fulvestrant] results in decreased methylation of UNC93A gene (PMID 31601247)
- [bisphenol A co-treated with Fulvestrant] results in increased methylation of UNKL gene (PMID 31601247)
- [bisphenol S co-treated with Fulvestrant] results in decreased methylation of UPF2 gene (PMID 31601247)
- [bisphenol A co-treated with Fulvestrant] results in increased methylation of URI1 gene (PMID 31601247)
- [bisphenol A co-treated with Fulvestrant] results in decreased methylation of USO1 gene (PMID 31601247)
- [bisphenol S co-treated with Fulvestrant] results in increased methylation of USP10 gene (PMID 31601247)
- [bisphenol A co-treated with Fulvestrant] results in increased methylation of USP28 gene (PMID 31601247)
- [bisphenol A co-treated with Fulvestrant] results in decreased methylation of USP35 gene (PMID 31601247)
- [bisphenol A co-treated with Fulvestrant] results in decreased methylation of USP6NL gene (PMID 31601247)
- [bisphenol A co-treated with Fulvestrant] results in increased methylation of UTP6 gene (PMID 31601247)
- [bisphenol A co-treated with Fulvestrant] results in decreased methylation of UTS2B gene (PMID 31601247)
- [bisphenol A co-treated with Fulvestrant] results in increased methylation of UXS1 gene (PMID 31601247)
- [bisphenol A co-treated with Fulvestrant] results in decreased methylation of VAMP2 gene (PMID 31601247)
- [bisphenol F co-treated with Fulvestrant] results in increased methylation of VAMP5 gene (PMID 31601247)
- [bisphenol F co-treated with Fulvestrant] results in decreased methylation of VANGL1 gene (PMID 31601247)
- [bisphenol A co-treated with Fulvestrant] results in decreased methylation of VAPA gene (PMID 31601247)
- [bisphenol S co-treated with Fulvestrant] results in decreased methylation of VAPA gene (PMID 31601247)
- [bisphenol A co-treated with Fulvestrant] results in increased methylation of VAV2 gene (PMID 31601247)
- [bisphenol A co-treated with Fulvestrant] affects the methylation of VAX1 gene (PMID 31601247)
- [bisphenol A co-treated with Fulvestrant] results in decreased methylation of VAX2 gene (PMID 31601247)
- [bisphenol S co-treated with Fulvestrant] results in increased methylation of VDAC2 gene (PMID 31601247)
- Cadmium inhibits the reaction [Fulvestrant results in decreased expression of VDR mRNA] (PMID 31646340)
- Fulvestrant inhibits the reaction [Cadmium results in decreased expression of VDR mRNA] (PMID 31646340)
- Fulvestrant inhibits the reaction [Estradiol results in increased expression of VDR protein] (PMID 17088408)
- Fulvestrant inhibits the reaction [Genistein results in increased expression of VDR protein] (PMID 17088408)
- Fulvestrant inhibits the reaction [glycitein results in increased expression of VDR protein] (PMID 17088408)
- [bisphenol A co-treated with Fulvestrant] results in increased methylation of VEGFA gene (PMID 31601247)
- Fulvestrant affects the reaction [Chlorpyrifos results in increased expression of VEGFA protein] (PMID 32526215)
- Fulvestrant inhibits the reaction [4-tert-octylphenol results in increased secretion of VEGFA protein] (PMID 18252963)
- Fulvestrant inhibits the reaction [arsenite results in increased expression of VEGFA mRNA] (PMID 31646340)
- Fulvestrant inhibits the reaction [bisphenol A results in increased secretion of VEGFA protein] (PMID 18252963)
- Fulvestrant inhibits the reaction [Cadmium results in increased expression of VEGFA mRNA] (PMID 31646340)
- Fulvestrant inhibits the reaction [Dieldrin results in increased secretion of VEGFA protein] (PMID 18252963)
- Fulvestrant inhibits the reaction [Estradiol results in increased expression of VEGFA mRNA] (PMID 31646340)
- Fulvestrant inhibits the reaction [Estradiol results in increased secretion of VEGFA protein] (PMID 18252963)
- Fulvestrant inhibits the reaction [Genistein results in increased secretion of VEGFA protein] (PMID 18252963)
- Fulvestrant inhibits the reaction [Hexachlorobenzene results in increased expression of VEGFA protein] (PMID 32526215)
- [bisphenol F co-treated with Fulvestrant] results in decreased methylation of VEGFC gene (PMID 31601247)
- [bisphenol A co-treated with Fulvestrant] results in decreased methylation of VEPH1 gene (PMID 31601247)
- [bisphenol F co-treated with Fulvestrant] results in increased methylation of VEZF1 gene (PMID 31601247)
- [bisphenol A co-treated with Fulvestrant] results in decreased methylation of VGLL2 gene (PMID 31601247)
- [bisphenol A co-treated with Fulvestrant] results in increased methylation of VGLL3 gene (PMID 31601247)
- [bisphenol A co-treated with Fulvestrant] results in increased methylation of VILL gene (PMID 31601247)
- [AG 1879 co-treated with Fulvestrant] inhibits the reaction [Chlorpyrifos results in increased expression of VIM protein] (PMID 32956863)
- [bisphenol S co-treated with Fulvestrant] results in decreased methylation of VIM gene (PMID 31601247)
- Fulvestrant inhibits the reaction [3,4,5,3',4'-pentachlorobiphenyl results in increased expression of VIM mRNA] (PMID 28284859)
- Fulvestrant inhibits the reaction [bisphenol A results in increased expression of VIM mRNA] (PMID 25690688)
- Fulvestrant inhibits the reaction [bisphenol A results in increased expression of VIM protein] (PMID 25690688, 26407941)
- Fulvestrant inhibits the reaction [Estradiol results in increased expression of VIM mRNA] (PMID 25690688)
- Fulvestrant inhibits the reaction [Estradiol results in increased expression of VIM protein] (PMID 25690688, 26407941)
- Fulvestrant inhibits the reaction [nonylphenol results in increased expression of VIM mRNA] (PMID 25690688)
- Fulvestrant inhibits the reaction [nonylphenol results in increased expression of VIM protein] (PMID 25690688, 26407941)
- [bisphenol A co-treated with Fulvestrant] results in increased methylation of VIRMA gene (PMID 31601247)
- [bisphenol A co-treated with Fulvestrant] results in decreased methylation of VOPP1 gene (PMID 31601247)
- [bisphenol S co-treated with Fulvestrant] results in decreased methylation of VPS18 gene (PMID 31601247)
- [bisphenol A co-treated with Fulvestrant] results in increased methylation of VPS41 gene (PMID 31601247)
- [bisphenol A co-treated with Fulvestrant] results in increased methylation of VPS4A gene (PMID 31601247)
- [bisphenol A co-treated with Fulvestrant] results in decreased methylation of VPS53 gene (PMID 31601247)
- [bisphenol A co-treated with Fulvestrant] results in decreased methylation of VPS8 gene (PMID 31601247)
- [bisphenol A co-treated with Fulvestrant] results in increased methylation of VSIG1 gene (PMID 31601247)
- [bisphenol A co-treated with Fulvestrant] results in increased methylation of VSIG10 gene (PMID 31601247)
- [bisphenol A co-treated with Fulvestrant] results in decreased methylation of VSIG2 gene (PMID 31601247)
- [bisphenol A co-treated with Fulvestrant] results in decreased methylation of VSNL1 gene (PMID 31601247)
- [bisphenol A co-treated with Fulvestrant] results in decreased methylation of VSTM2A gene (PMID 31601247)
- [bisphenol A co-treated with Fulvestrant] results in decreased methylation of VTA1 gene (PMID 31601247)
- [bisphenol A co-treated with Fulvestrant] results in increased methylation of VWA3B gene (PMID 31601247)
- [bisphenol A co-treated with Fulvestrant] results in decreased methylation of VWA5A gene (PMID 31601247)
- [bisphenol A co-treated with Fulvestrant] results in decreased methylation of VWA5B1 gene (PMID 31601247)
- [bisphenol A co-treated with Fulvestrant] affects the methylation of VWA8 gene (PMID 31601247)
- [bisphenol S co-treated with Fulvestrant] results in decreased methylation of VWC2 gene (PMID 31601247)
- [bisphenol A co-treated with Fulvestrant] results in decreased methylation of VWDE gene (PMID 31601247)
- [bisphenol F co-treated with Fulvestrant] results in decreased methylation of VWDE gene (PMID 31601247)
- [bisphenol A co-treated with Fulvestrant] results in increased methylation of WBP1L gene (PMID 31601247)
- [bisphenol A co-treated with Fulvestrant] results in decreased methylation of WDR25 gene (PMID 31601247)
- [bisphenol F co-treated with Fulvestrant] results in decreased methylation of WDR26 gene (PMID 31601247)
- [bisphenol A co-treated with Fulvestrant] results in decreased methylation of WDR37 gene (PMID 31601247)
- [bisphenol A co-treated with Fulvestrant] results in decreased methylation of WDR38 gene (PMID 31601247)
- [bisphenol A co-treated with Fulvestrant] results in decreased methylation of WDR45B gene (PMID 31601247)
- [bisphenol A co-treated with Fulvestrant] results in decreased methylation of WDR47 gene (PMID 31601247)
- [bisphenol A co-treated with Fulvestrant] results in increased methylation of WDR88 gene (PMID 31601247)
- [bisphenol F co-treated with Fulvestrant] results in increased methylation of WFDC21P gene (PMID 31601247)
- [bisphenol A co-treated with Fulvestrant] results in increased methylation of WFIKKN2 gene (PMID 31601247)
- [bisphenol S co-treated with Fulvestrant] results in decreased methylation of WFS1 gene (PMID 31601247)
- [bisphenol F co-treated with Fulvestrant] results in increased methylation of WIPI2 gene (PMID 31601247)
- [bisphenol A co-treated with Fulvestrant] results in increased methylation of WNK1 gene (PMID 31601247)
- [bisphenol F co-treated with Fulvestrant] results in increased methylation of WNK1 gene (PMID 31601247)
- [bisphenol A co-treated with Fulvestrant] results in decreased methylation of WNT10A gene (PMID 31601247)
- arsenite inhibits the reaction [Fulvestrant results in increased expression of WNT5A mRNA] (PMID 31646340)
- [bisphenol A co-treated with Fulvestrant] results in decreased methylation of WNT5A gene (PMID 31601247)
- Cadmium inhibits the reaction [Fulvestrant results in increased expression of WNT5A mRNA] (PMID 31646340)
- Fulvestrant inhibits the reaction [Estradiol results in decreased expression of WNT5A mRNA] (PMID 31646340)
- [bisphenol A co-treated with Fulvestrant] results in increased methylation of WNT5B gene (PMID 31601247)
- Fulvestrant inhibits the reaction [Estradiol results in decreased expression of WNT7A mRNA] (PMID 16534752)
- [bisphenol A co-treated with Fulvestrant] results in decreased methylation of WT1 gene (PMID 31601247)
- WT1 protein results in decreased susceptibility to Fulvestrant (PMID 20204298)
- [bisphenol A co-treated with Fulvestrant] results in decreased methylation of WWOX gene (PMID 31601247)
- [bisphenol A co-treated with Fulvestrant] results in increased methylation of XIRP2 gene (PMID 31601247)
- [bisphenol A co-treated with Fulvestrant] results in increased methylation of XIST gene (PMID 31601247)
- [bisphenol A co-treated with Fulvestrant] results in decreased methylation of XKR4 gene (PMID 31601247)
- [bisphenol A co-treated with Fulvestrant] results in increased methylation of XKR6 gene (PMID 31601247)
- [bisphenol A co-treated with Fulvestrant] results in decreased methylation of XPO6 gene (PMID 31601247)
- [bisphenol A co-treated with Fulvestrant] results in increased methylation of XXYLT1 gene (PMID 31601247)
- [bisphenol F co-treated with Fulvestrant] results in increased methylation of XXYLT1 gene (PMID 31601247)
- [bisphenol A co-treated with Fulvestrant] results in increased methylation of YAF2 gene (PMID 31601247)
- [bisphenol S co-treated with Fulvestrant] results in decreased methylation of YIPF7 gene (PMID 31601247)
- [bisphenol A co-treated with Fulvestrant] results in increased methylation of YJU2 gene (PMID 31601247)
- [bisphenol F co-treated with Fulvestrant] results in increased methylation of YPEL5 gene (PMID 31601247)
- [bisphenol A co-treated with Fulvestrant] results in decreased methylation of YTHDF2 gene (PMID 31601247)
